Relations of Homo sapiens MIR3128 in Comparative Toxicogenomics Database, through Pathway Commons

MIR3128 is affected by sodium arsenite [PMID 34032870].